Regulated entity: PDIK1L
Type: protein
Organism: Homo sapiens
Identifier: Q8N165
Protein name: Serine/threonine-protein kinase PDIK1L

Curated causal relations that act on it:
- CTDSPL2 (CTD small phosphatase-like protein 2) stabilizes PDIK1L by dephosphorylation at Ser216 (SVNKCFLsTACGTDF), Ser194 (KVADFGLsKVCSASG).
  Evidence (PMID 35021089; Homo sapiens, HEK-293T cell): We found that peptides corresponding to phosphoserines 194 and 216 of PDIK1L (S385 and S413 of STK35) were efficiently dephosphorylated by SCP4, whereas no activity was detected for the other two phosphopeptides (Figure 6D).